Organism: Rickettsia conorii (strain ATCC VR-613 / Malish 7)

Member: D-alanine--D-alanine ligase, gene ddl (RC0333), UniProt Q92IT7, EC 6.3.2.4
  2 D-alanine + ATP = D-alanyl-D-alanine + ADP + phosphate + H(+) [RHEA:11224]
  Cofactors: Mg(2+), Mn(2+)
  Location: Cytoplasm
  Function: Cell wall formation.
  Evidence for the pathway: by sequence model
Member: Phospho-N-acetylmuramoyl-pentapeptide-transferase, gene mraY (RC0910), UniProt Q92H61, EC 2.7.8.13
  UDP-N-acetyl-alpha-D-muramoyl-L-alanyl-gamma-D-glutamyl-meso-2,6-diaminopimeloyl-D-alanyl-D-alanine + di-trans,octa-cis-undecaprenyl phosphate = di-trans,octa-cis-undecaprenyl diphospho-N-acetyl-alpha-D-muramoyl-L-alanyl-D-glutamyl-meso-2,6-diaminopimeloyl-D-alanyl-D-alanine + UMP [RHEA:28386]
  Cofactors: Mg(2+)
  Location: Cell inner membrane; Multi-pass membrane protein
  Function: Catalyzes the initial step of the lipid cycle reactions in the biosynthesis of the cell wall peptidoglycan: transfers peptidoglycan precursor phospho-MurNAc-pentapeptide from UDP-MurNAc-pentapeptide onto the lipid carrier undecaprenyl phosphate, yielding undecaprenyl-pyrophosphoryl-MurNAc-pentapeptide, known as lipid I.
  Evidence for the pathway: by sequence model
Member: Penicillin-binding protein 1A, gene mrcA (RC1245), UniProt Q92G78, EC 2.4.99.28, 3.4.16.4
  [GlcNAc-(1->4)-Mur2Ac(oyl-L-Ala-gamma-D-Glu-L-Lys-D-Ala-D-Ala)](n)-di-trans,octa-cis-undecaprenyl diphosphate + beta-D-GlcNAc-(1->4)-Mur2Ac(oyl-L-Ala-gamma-D-Glu-L-Lys-D-Ala-D-Ala)-di-trans,octa-cis-undecaprenyl diphosphate = [GlcNAc-(1->4)-Mur2Ac(oyl-L-Ala-gamma-D-Glu-L-Lys-D-Ala-D-Ala)](n+1)-di-trans,octa-cis-undecaprenyl diphosphate + di-trans,octa-cis-undecaprenyl diphosphate + H(+) [RHEA:23708]
  Preferential cleavage: (Ac)2-L-Lys-D-Ala-|-D-Ala. Also transpeptidation of peptidyl-alanyl moieties that are N-acyl substituents of D-alanine.
  Location: Cell inner membrane; Single-pass type II membrane protein
Member: UDP-N-acetylglucosamine 1-carboxyvinyltransferase, gene murA (RC0883), UniProt Q92H88, EC 2.5.1.7
  phosphoenolpyruvate + UDP-N-acetyl-alpha-D-glucosamine = UDP-N-acetyl-3-O-(1-carboxyvinyl)-alpha-D-glucosamine + phosphate [RHEA:18681]
  Location: Cytoplasm
  Function: Cell wall formation. Adds enolpyruvyl to UDP-N-acetylglucosamine.
  Evidence for the pathway: by sequence model
Member: UDP-N-acetylenolpyruvoylglucosamine reductase, gene murB (RC0332), UniProt Q92IT8, EC 1.3.1.98
  UDP-N-acetyl-alpha-D-muramate + NADP(+) = UDP-N-acetyl-3-O-(1-carboxyvinyl)-alpha-D-glucosamine + NADPH + H(+) [RHEA:12248]
  Cofactors: FAD
  Location: Cytoplasm
Member: UDP-N-acetylmuramate--L-alanine ligase, gene murC (RC0331), UniProt Q92IT9, EC 6.3.2.8
  UDP-N-acetyl-alpha-D-muramate + L-alanine + ATP = UDP-N-acetyl-alpha-D-muramoyl-L-alanine + ADP + phosphate + H(+) [RHEA:23372]
  Location: Cytoplasm
  Evidence for the pathway: by sequence model
Member: UDP-N-acetylmuramoylalanine--D-glutamate ligase, gene murD (RC0560), UniProt Q92I60, EC 6.3.2.9
  UDP-N-acetyl-alpha-D-muramoyl-L-alanine + D-glutamate + ATP = UDP-N-acetyl-alpha-D-muramoyl-L-alanyl-D-glutamate + ADP + phosphate + H(+) [RHEA:16429]
  Location: Cytoplasm
Member: UDP-N-acetylmuramoyl-L-alanyl-D-glutamate--2,6-diaminopimelate ligase, gene murE (RC0912), UniProt Q92H59, EC 6.3.2.13
  UDP-N-acetyl-alpha-D-muramoyl-L-alanyl-D-glutamate + meso-2,6-diaminopimelate + ATP = UDP-N-acetyl-alpha-D-muramoyl-L-alanyl-gamma-D-glutamyl-meso-2,6-diaminopimelate + ADP + phosphate + H(+) [RHEA:23676]
  Cofactors: Mg(2+)
  Location: Cytoplasm
  Evidence for the pathway: by sequence model
Member: UDP-N-acetylmuramoyl-tripeptide--D-alanyl-D-alanine ligase, gene murF (RC0911), UniProt Q92H60, EC 6.3.2.10
  D-alanyl-D-alanine + UDP-N-acetyl-alpha-D-muramoyl-L-alanyl-gamma-D-glutamyl-meso-2,6-diaminopimelate + ATP = UDP-N-acetyl-alpha-D-muramoyl-L-alanyl-gamma-D-glutamyl-meso-2,6-diaminopimeloyl-D-alanyl-D-alanine + ADP + phosphate + H(+) [RHEA:28374]
  Location: Cytoplasm
  Function: Involved in cell wall formation. Catalyzes the final step in the synthesis of UDP-N-acetylmuramoyl-pentapeptide, the precursor of murein.
  Evidence for the pathway: by sequence model
Member: UDP-N-acetylglucosamine--N-acetylmuramyl-(pentapeptide) pyrophosphoryl-undecaprenol N-acetylglucosamine transferase, gene murG (RC0562), UniProt Q92I58, EC 2.4.1.227
  di-trans,octa-cis-undecaprenyl diphospho-N-acetyl-alpha-D-muramoyl-L-alanyl-D-glutamyl-meso-2,6-diaminopimeloyl-D-alanyl-D-alanine + UDP-N-acetyl-alpha-D-glucosamine = di-trans,octa-cis-undecaprenyl diphospho-[N-acetyl-alpha-D-glucosaminyl-(1->4)]-N-acetyl-alpha-D-muramoyl-L-alanyl-D-glutamyl-meso-2,6-diaminopimeloyl-D-alanyl-D-alanine + UDP + H(+) [RHEA:31227]
  Location: Cell inner membrane; Peripheral membrane protein; Cytoplasmic side
  Function: Cell wall formation. Catalyzes the transfer of a GlcNAc subunit on undecaprenyl-pyrophosphoryl-MurNAc-pentapeptide (lipid intermediate I) to form undecaprenyl-pyrophosphoryl-MurNAc-(pentapeptide)GlcNAc (lipid intermediate II).
  Evidence for the pathway: by sequence model
Member: Peptidoglycan editing factor PgeF, gene pgeF (RC0672), UniProt Q92HU9, EC 3.5.-.-
  Cofactors: Cu(2+), Zn(2+)
  Location: Cytoplasm
  Function: Proofreading amidase that contributes to the maintenance of cell wall composition and integrity (By similarity). It prevents the mis-incorporation of both L-serine and glycine containing precursors into the peptidoglycan (PG) sacculi (By similarity). Acts by hydrolyzing UDP-N-acetylmuramoyl-L-serine (UDP-MurNAc-L-Ser) to release L-serine and UDP-N-acetylmuramoyl-glycine (UDP-MurNAc-Gly) to release glycine, thereby preventing the mis-incorporation of these amino acids into the PG and ensuring that only the correct PG precursor, UDP-MurNAc-L-Ala, is incorporated (By similarity).
  Evidence for the pathway: by similarity

Pathway: peptidoglycan biosynthesis (cell wall biogenesis) in Rickettsia conorii (strain ATCC VR-613 / Malish 7).
